ALK (ALK receptor tyrosine kinase)
Homo sapiens, PhosphoSitePlus regulatory sites

Protein type: EC 2.7.10.1; KINASE; Kinase, protein; Membrane protein, integral; Oncoprotein; Protein kinase, TK; Protein kinase, tyrosine (receptor)
UniProt: Q9UM73

Modified sites with a known effect (6):
- Y1096 phosphorylation: MTDYNPNyCFAGKTS | function: molecular association, regulation | protein binding: IRS2 (induced) | PMID 30459283
- Y1359 phosphorylation: KNCPGPVyRIMTQCW | domain PK_Tyr_Ser-Thr | function: molecular association, regulation | process: cell growth, altered | protein binding: Src (induced) | PMID 14563642
- Y1507 phosphorylation: TSLWNPTyGSWFTEK | function: molecular association, regulation | protein binding: SHC1 (effect not reported); IRS2 (induced); SHC3 (induced); SHC1 (induced) | PMID 17274988; 30459283
- Y1584 phosphorylation: FPCGNVNyGYQQQGL | function: molecular association, regulation | protein binding: IRS2 (induced) | PMID 30459283
- Y1604 phosphorylation: TAPGAGHyEDTILKS | function: molecular association, regulation; intracellular localization; phosphorylation; enzymatic activity, induced | process: cell cycle regulation; carcinogenesis, induced; cell growth, induced | protein binding: PLCG1 (induced) | note: induces phosphorylation of downstream targets, ERK, AKT, STAT3; The complex formation leads to the tyrosine phosphorylation and activation of PLC-gamma. | PMID 34270745; 35411036; 9819383
- K1610 methylation: HYEDTILkSKNSMNQ | function: phosphorylation | process: carcinogenesis, induced; cell growth, induced; signaling pathway regulation | note: induces AKT phosphorylation and phosphorylation of itself on other sites, regulates the EML4-ALK pathway | PMID 28370702
